ACER2: innate immunity interactions
Curated in InnateDB. Organism: Homo sapiens.

- LYL1 interacts with ACER2 (physical association; ACER2 dna). chromatin immunoprecipitation array, lymphocyte, chronic myeloid leukemia cell line, PMID 18160048